# Myoadenylate Deaminase Deficiency (SMP0000537, PW000513)

Organism: Homo sapiens
Category: Metabolite Pathway / Disease

## Reactions
1. Adenosine monophosphate + Adenosine triphosphate => 2 Adenosine diphosphate; catalysed by Adenylate kinase isoenzyme 1 (AK1); in Cytoplasm
2. Adenosine triphosphate + Guanosine diphosphate <=> Adenosine diphosphate + Guanosine triphosphate; catalysed by Nucleoside diphosphate kinase 6 (NME6); EC 2.7.4.6; in Cytoplasm
3. Guanosine triphosphate + Water => Guanosine diphosphate + Phosphate; catalysed by Ectonucleoside triphosphate diphosphohydrolase 8 (ENTPD8); EC 3.6.1.5; in Cell Membrane
4. Water + Diguanosine tetraphosphate => Guanosine monophosphate + Guanosine triphosphate; catalysed by Bis(5'-nucleosyl)-tetraphosphatase [asymmetrical] (NUDT2); EC 3.6.1.17; in Cytoplasm
5. Guanosine monophosphate + Adenosine triphosphate <=> Adenosine diphosphate + Guanosine diphosphate; catalysed by Guanylate kinase (GUK1); EC 2.7.4.8; in Cytoplasm
6. Guanosine monophosphate + Pyrophosphate <=> Phosphoribosyl pyrophosphate + Guanine; catalysed by Hypoxanthine-guanine phosphoribosyltransferase (HPRT1), Adenine phosphoribosyltransferase (APRT); EC 2.4.2.7; in Cytoplasm
7. Water + Guanine => Ammonia + Xanthine; catalysed by Guanine deaminase (GDA); EC 3.5.4.3; in Cytoplasm
8. Xanthine + Water + NAD => NADH + Uric acid; catalysed by Xanthine dehydrogenase/oxidase (XDH); in Peroxisome
9. Guanosine monophosphate + Water => Guanosine + Phosphoric acid; catalysed by Cytosolic purine 5'-nucleotidase (NT5C2); EC 3.1.3.5; in Cytoplasm
10. Guanosine + Phosphate <=> Ribose 1-phosphate + Guanine; catalysed by Purine nucleoside phosphorylase (PNP); EC 2.4.2.1; in Cytoplasm
11. Adenosine triphosphate + Water => Adenosine diphosphate + Phosphoric acid; catalysed by ATPase family AAA domain-containing protein 1 (ATAD1); EC 3.6.1.3; in Peroxisome
12. Water + Guanosine diphosphate => Phosphate + Guanosine monophosphate; catalysed by Ectonucleoside triphosphate diphosphohydrolase 5 (ENTPD5); in Endoplasmic Reticulum Membrane
13. Adenosine triphosphate => cAMP + Pyrophosphate; catalysed by Adenylate cyclase type 2 (ADCY2); EC 4.6.1.1; in Cytoplasm
14. Water + cAMP => Adenosine monophosphate; catalysed by cAMP-specific 3',5'-cyclic phosphodiesterase 4D (PDE4D); EC 3.1.4.53; in Cytoplasm
15. Adenosine monophosphate + Water <=> Inosinic acid + Ammonia; catalysed by AMP deaminase 1 (AMPD1); EC 3.5.4.6; in Cytoplasm
16. L-Aspartic acid + Inosinic acid + Guanosine triphosphate <=> Adenylsuccinic acid + Phosphate + Guanosine diphosphate; catalysed by Adenylosuccinate synthetase isozyme 2 (ADSS2); EC 6.3.4.4; in Cytoplasm
17. Adenylsuccinic acid <=> Fumaric acid + Adenosine monophosphate; catalysed by Adenylosuccinate lyase (ADSL); EC 4.3.2.2; in Cytoplasm
18. Inosinic acid + Water + NAD => NADH + Xanthylic acid; catalysed by Inosine-5'-monophosphate dehydrogenase 1 (IMPDH1); EC 1.1.1.205; in Cytoplasm
19. Xanthylic acid + Pyrophosphate <=> Phosphoribosyl pyrophosphate + Xanthine; catalysed by Hypoxanthine-guanine phosphoribosyltransferase (HPRT1); EC 2.4.2.8; in Cytoplasm
20. Adenosine triphosphate + Ammonia + Xanthylic acid => Adenosine monophosphate + Guanosine monophosphate + Pyrophosphate; catalysed by GMP synthase [glutamine-hydrolyzing] (GMPS); EC 6.3.5.2; in Cytoplasm
21. Water + Xanthylic acid => Xanthosine + Phosphate; catalysed by Cytosolic purine 5'-nucleotidase (NT5C2); EC 3.1.3.5; in Cytoplasm
22. Xanthosine + Phosphate <=> Ribose 1-phosphate + Xanthine; catalysed by Purine nucleoside phosphorylase (PNP); EC 2.4.2.1; in Cytoplasm
23. Inosinic acid + Pyrophosphate <=> Hypoxanthine + Phosphoribosyl pyrophosphate; catalysed by Hypoxanthine-guanine phosphoribosyltransferase (HPRT1); EC 2.4.2.8; in Cytoplasm
24. Hypoxanthine + Oxygen + Water => Xanthine + Hydrogen peroxide; catalysed by Xanthine dehydrogenase/oxidase (XDH); in Peroxisome
25. Inosinic acid + Ammonia + NADP <=> Guanosine monophosphate + NADPH; catalysed by GMP reductase 1 (GMPR); EC 1.7.1.7; in Cytoplasm
26. Inosinic acid + Water => Inosine + Phosphate; catalysed by Cytosolic purine 5'-nucleotidase (NT5C2); EC 3.1.3.5; in Cytoplasm
27. Inosine + Phosphate <=> Ribose 1-phosphate + Hypoxanthine; catalysed by Purine nucleoside phosphorylase (PNP); EC 2.4.2.1; in Cytoplasm
28. Inosinic acid + Water <=> Phosphoribosyl formamidocarboxamide; catalysed by Bifunctional purine biosynthesis protein PURH (ATIC); in Cytoplasm
29. Water + Guanosine triphosphate => Guanosine monophosphate + Pyrophosphate; catalysed by Inosine triphosphate pyrophosphatase (ITPA); EC 3.6.1.19; in Cytoplasm
30. Adenosine diphosphate ribose + Water => Adenosine monophosphate + D-Ribose 5-phosphate; catalysed by ADP-sugar pyrophosphatase (NUDT5); in Cytoplasm
31. Adenosine triphosphate + D-Ribose 5-phosphate <=> Adenosine monophosphate + Phosphoribosyl pyrophosphate; catalysed by Ribose-phosphate pyrophosphokinase 3 (PRPS1L1); EC 2.7.6.1; in Cytoplasm
32. Guanosine triphosphate => Guanosine 2',3'-cyclic phosphate + Pyrophosphate; catalysed by Guanylate cyclase (GUCY1B1, GUCY1A2); EC 4.6.1.2; in Cytoplasm
33. Water + Guanosine 2',3'-cyclic phosphate => Guanosine monophosphate; catalysed by cAMP and cAMP-inhibited cGMP 3',5'-cyclic phosphodiesterase 10A (PDE10A); in Cytoplasm
34. Deoxyadenosine monophosphate + Adenosine triphosphate <=> Adenosine diphosphate + dADP; catalysed by Adenylate kinase isoenzyme 1 (AK1); in Cytoplasm
35. dADP + Phosphate => Deoxyadenosine triphosphate + Water; catalysed by Ectonucleoside triphosphate diphosphohydrolase 5 (ENTPD5); in Endoplasmic Reticulum
36. Adenosine triphosphate + dADP <=> Deoxyadenosine triphosphate + Adenosine diphosphate; catalysed by Nucleoside diphosphate kinase 6 (NME6); EC 2.7.4.6; in Cytoplasm
37. dADP + Thioredoxin (TXN) + Water <=> Adenosine diphosphate + Thioredoxin (TXN); catalysed by Ribonucleoside-diphosphate reductase 1 (RRM1, RRM2); EC 1.17.4.1; in Cytosol
38. Adenosine monophosphate + Pyrophosphate <=> Phosphoribosyl pyrophosphate + Adenine; catalysed by Adenine phosphoribosyltransferase (APRT); EC 2.4.2.7; in Cytoplasm
39. Water + Adenosine => Inosine + Ammonia; catalysed by Adenosine deaminase (ADA); EC 3.5.4.4; in Cytoplasm
40. Deoxyadenosine monophosphate + Water <=> Deoxyadenosine + Phosphoric acid; catalysed by Cytosolic purine 5'-nucleotidase (NT5C2); EC 3.1.3.5; in Cytoplasm
41. Deoxyadenosine + Phosphate <=> Deoxyribose 1-phosphate + Adenine; catalysed by Purine nucleoside phosphorylase (PNP); EC 2.4.2.1; in Cytoplasm
42. Deoxyadenosine + Water <=> Deoxyinosine + Ammonia; catalysed by Adenosine deaminase (ADA); EC 3.5.4.4; in Cytoplasm
43. Deoxyinosine + Phosphate <=> Deoxyribose 1-phosphate + Hypoxanthine; catalysed by Purine nucleoside phosphorylase (PNP); EC 2.4.2.1; in Cytoplasm
44. L-Aspartic acid + 5-amino-1-(5-phospho-D-ribosyl)imidazole-4-carboxylate + Adenosine triphosphate <=> SAICAR + Adenosine diphosphate + Phosphoric acid; catalysed by Multifunctional protein ADE2 (PAICS); in Cytoplasm
45. SAICAR <=> Fumaric acid + AICAR; catalysed by Adenylosuccinate lyase (ADSL); EC 4.3.2.2; in Cytoplasm
46. AICAR + 10-Formyltetrahydrofolate <=> Tetrahydrofolic acid + Phosphoribosyl formamidocarboxamide; catalysed by Bifunctional purine biosynthesis protein PURH (ATIC); in Cytoplasm
47. AICAR + Pyrophosphate <=> 5-Aminoimidazole-4-carboxamide + Phosphoribosyl pyrophosphate; catalysed by Adenine phosphoribosyltransferase (APRT); EC 2.4.2.7; in Cytoplasm
48. 5-amino-1-(5-phospho-D-ribosyl)imidazole-4-carboxylate <=> 5-Aminoimidazole ribonucleotide + Carbon dioxide; catalysed by Multifunctional protein ADE2 (PAICS); in Cytoplasm
49. Glycine + 5-Phosphoribosylamine + Adenosine triphosphate => Adenosine diphosphate + Phosphate + Glycineamideribotide; catalysed by Trifunctional purine biosynthetic protein adenosine-3 (GART); in Cytoplasm
50. 10-Formyltetrahydrofolate + Glycineamideribotide => 5'-Phosphoribosyl-N-formylglycinamide + Tetrahydrofolic acid; catalysed by Trifunctional purine biosynthetic protein adenosine-3 (GART); in Cytoplasm
51. Water + Adenosine diphosphate <=> Adenosine monophosphate + Phosphoric acid; catalysed by Ectonucleoside triphosphate diphosphohydrolase 5 (ENTPD5); in Endoplasmic Reticulum Membrane
52. Adenosine + Phosphate <=> Ribose 1-phosphate + Adenine; catalysed by Purine nucleoside phosphorylase (PNP); EC 2.4.2.1; in Cytoplasm
53. Water + Adenosine triphosphate + 5'-Phosphoribosyl-N-formylglycinamide + L-Glutamine => L-Glutamic acid + Adenosine diphosphate + Phosphoric acid + Phosphoribosylformylglycineamidine; catalysed by Phosphoribosylformylglycinamidine synthase (PFAS); EC 6.3.5.3; in Cytoplasm
54. 5-Phosphoribosylamine + L-Glutamic acid + Pyrophosphate <=> Water + Phosphoribosyl pyrophosphate + L-Glutamine; catalysed by Amidophosphoribosyltransferase (PPAT); EC 2.4.2.14; in Cytoplasm
55. Adenosine triphosphate + Phosphoribosylformylglycineamidine => Phosphate + Adenosine diphosphate + 5-Aminoimidazole ribonucleotide; catalysed by Trifunctional purine biosynthetic protein adenosine-3 (GART); in Cytosol
56. dGDP + Thioredoxin (TXN) + Water <=> Guanosine diphosphate + Thioredoxin (TXN); catalysed by Ribonucleoside-diphosphate reductase 1 (RRM1, RRM2); EC 1.17.4.1; in Cytosol
57. 2'-Deoxyguanosine 5'-monophosphate + Adenosine triphosphate <=> Adenosine diphosphate + dGDP; catalysed by Guanylate kinase (GUK1); EC 2.7.4.8; in Cytoplasm
58. Adenosine triphosphate + dGDP => dGTP + Adenosine diphosphate; catalysed by Nucleoside diphosphate kinase 6 (NME6); EC 2.7.4.6; in Cytoplasm
59. Deoxyguanosine + Phosphate <=> Deoxyribose 1-phosphate + Guanine; catalysed by Purine nucleoside phosphorylase (PNP); EC 2.4.2.1; in Cytoplasm
60. Water + Inosine triphosphate => IDP + Phosphate; catalysed by Ectonucleoside triphosphate diphosphohydrolase 8 (ENTPD8); EC 3.6.1.5; in Cytoplasm
61. IDP + Adenosine triphosphate <=> Inosine triphosphate + Adenosine diphosphate; catalysed by Nucleoside diphosphate kinase 6 (NME6); EC 2.7.4.6; in Cytoplasm
62. Water + Inosine triphosphate => Inosinic acid + Pyrophosphate; catalysed by Inosine triphosphate pyrophosphatase (ITPA); EC 3.6.1.19; in Cytoplasm
63. IDP + Water => Inosinic acid + Phosphate; catalysed by Ectonucleoside triphosphate diphosphohydrolase 8 (ENTPD8); EC 3.6.1.5; in Cytoplasm
64. 2'-Deoxyguanosine 5'-monophosphate + Water <=> Deoxyguanosine + Phosphate; catalysed by Cytosolic purine 5'-nucleotidase (NT5C2); EC 3.1.3.5; in Cytoplasm
65. Adenosine triphosphate + Deoxyguanosine <=> Adenosine diphosphate + 2'-Deoxyguanosine 5'-monophosphate; catalysed by Deoxyguanosine kinase (DGUOK); EC 2.7.1.113; in Mitochondrion

## Linked pathways
Pentose Phosphate Pathway (SMP0000031) via Phosphoribosyl pyrophosphate

## Proteins
ATPase family AAA domain-containing protein 1 (ATAD1, Q8NBU5); Xanthine dehydrogenase/oxidase (XDH, P47989); Bis(5'-nucleosyl)-tetraphosphatase [asymmetrical] (NUDT2, P50583); Ribonucleoside-diphosphate reductase large subunit (RRM1, P23921); Ribonucleoside-diphosphate reductase subunit M2 (RRM2, P31350); Nucleoside diphosphate kinase 6 (NME6, O75414); ADP-sugar pyrophosphatase (NUDT5, Q9UKK9); Phosphoribosylformylglycinamidine synthase (PFAS, O15067); Adenylosuccinate lyase (ADSL, P30566); Amidophosphoribosyltransferase (PPAT, Q06203); Trifunctional purine biosynthetic protein adenosine-3 (GART, P22102); GMP synthase [glutamine-hydrolyzing] (GMPS, P49915); cAMP and cAMP-inhibited cGMP 3',5'-cyclic phosphodiesterase 10A (PDE10A, Q9Y233); Ribose-phosphate pyrophosphokinase 3 (PRPS1L1, P21108); Adenylate kinase isoenzyme 1 (AK1, P00568); Adenylosuccinate synthetase isozyme 2 (ADSS2, P30520); Inosine-5'-monophosphate dehydrogenase 1 (IMPDH1, P20839); Bifunctional purine biosynthesis protein PURH (ATIC, P31939); Ectonucleoside triphosphate diphosphohydrolase 5 (ENTPD5, O75356); Thioredoxin (TXN, P10599); Multifunctional protein ADE2 (PAICS, P22234); cAMP-specific 3',5'-cyclic phosphodiesterase 4D (PDE4D, Q08499); Guanylate cyclase soluble subunit alpha-2 (GUCY1A2, P33402); Guanylate cyclase soluble subunit beta-1 (GUCY1B1, Q02153); Purine nucleoside phosphorylase (PNP, P00491); Cytosolic purine 5'-nucleotidase (NT5C2, P49902); Adenine phosphoribosyltransferase (APRT, P07741); Inosine triphosphate pyrophosphatase (ITPA, Q9BY32); Hypoxanthine-guanine phosphoribosyltransferase (HPRT1, P00492); Adenosine deaminase (ADA, P00813); Adenylate cyclase type 2 (ADCY2, Q08462); AMP deaminase 1 (AMPD1, P23109); Guanylate kinase (GUK1, Q16774); GMP reductase 1 (GMPR, P36959); Guanine deaminase (GDA, Q9Y2T3); Deoxyguanosine kinase, mitochondrial (DGUOK, Q16854); Ectonucleoside triphosphate diphosphohydrolase 8 (ENTPD8, Q5MY95)

## Metabolites
10-Formyltetrahydrofolate; 2'-Deoxyguanosine 5'-monophosphate; 5'-Phosphoribosyl-N-formylglycinamide; 5-Aminoimidazole ribonucleotide; 5-Aminoimidazole-4-carboxamide; 5-Phosphoribosylamine; 5-amino-1-(5-phospho-D-ribosyl)imidazole-4-carboxylate; AICAR; Adenine; Adenosine; Adenosine diphosphate; Adenosine diphosphate ribose; Adenosine monophosphate; Adenosine triphosphate; Adenylsuccinic acid; Ammonia; Carbon dioxide; D-Ribose 5-phosphate; Deoxyadenosine; Deoxyadenosine monophosphate; Deoxyadenosine triphosphate; Deoxyguanosine; Deoxyinosine; Deoxyribose 1-phosphate; Diguanosine tetraphosphate; Fumaric acid; Glycine; Glycineamideribotide; Guanine; Guanosine; Guanosine 2',3'-cyclic phosphate; Guanosine diphosphate; Guanosine monophosphate; Guanosine triphosphate; Hydrogen peroxide; Hypoxanthine; IDP; Inosine; Inosine triphosphate; Inosinic acid; L-Aspartic acid; L-Glutamic acid; L-Glutamine; NAD; NADH; NADP; NADPH; Oxygen; Phosphate; Phosphoribosyl formamidocarboxamide; Phosphoribosyl pyrophosphate; Phosphoribosylformylglycineamidine; Phosphoric acid; Pyrophosphate; Ribose 1-phosphate; SAICAR; Tetrahydrofolic acid; Uric acid; Water; Xanthine; Xanthosine; Xanthylic acid; cAMP; dADP; dGDP; dGTP

## Summary
Myoadenylate deaminase deficiency, also called adenosine monophosphate (AMP) deaminase deficiency, is an common autosomal recessive disorder caused by a defective AMP deaminase 1. AMP deaminase 1 catalyzes the conversion of inosinic acid into adenosine monophosphate or other way around. Symptoms of the disorder is not common but could include fatigue, myalgia (i.e. muscle pain) and cramps after exercise. Treatment with methotrexate is very effective. It is estimated that affects 1 in 50 to 100 people in white population and affecting African American 1 in 40,000 people.

## References
PMID 3323644, PMID 30441833, PMID 22531138, PMID 7487923, PMID 15164053, PMID 15489334, PMID 10453732